Operon: flgK
Species: Escherichia coli K-12 MG1655
Database: RegulonDB 14.5
Location: 1138378-1141063, forward strand
Promoter sequences: the transcription start is the capital letter

Genes in order:
1. flgK (b1082): flagellar hook-filament junction protein 1
2. flgL (b1083): flagellar hook-filament junction protein 3
3. flgO (b4826): small RNA FlgO

Transcription units:
- flgK, flgL, flgO, from promoter flgKp (sigma28), start -27 from flgK, sequence gaacattgataatctgttctgaataactcaagtccggcgggtcgctgccgataatactctGtaattgaaggcttataagga. Unrated evidence, PMID 31271063, 22083893.
